MNXR203855: reaction in the MetaNetX namespace

Reaction: hexacosanoyl-CoA + fumonisin B1 = N-(hexacosanoyl)-fumonisin B1 + H(+) + CoA
Mass and charge balanced.

The same reaction in each source database:
- Rhea 84171: fumonisin B1 + hexacosanoyl-CoA = N-(hexacosanoyl)-fumonisin B1 + CoA + H(+)
